Pathway figure: Copper metabolism
Paper: Role of cuproptosis in digestive system tumors (Review). Li Zhang, et al. Int J Mol Med. 2026 Mar;57(3). PMC12810942, F1
Candidate Homo sapiens genes, from OCR of the figure and alias matching: COX17, ATOX1, SLC31A1, CCS, ATP7B, ATP7A, SOD1

Caption: Copper metabolism. Extracellular Cu2+ is reduced to Cu+ by the reductase STEAP. Some Cu+ is transported to the cell through the transporter CTR1 to bind to CCS and SOD1, and the remaining portion is transported to the mitochondria, TGN and nucleus. In mitochondria, Cu+ participates in the respiratory chain and redox pathway by binding CCO. In the mitochondrial intermembrane space, COX17 binds and transfers Cu+ to SCO1 or COX11, which transfers Cu+ to the cytochrome oxidase subunit. In the nucleus, Cu+ binds to transcription factors and drives gene expression. In the TGN, the Cu+-ATPase transporters ATP7A and ATP7B transfer Cu+ from the cytoplasm to the lumen of the TGN, where Cu+ activates Cu-dependent enzymes in the secretory pathway. When the intracellular Cu+ concentration is high, ATP7A and ATP7B withdraw from the TGN and promote Cu+ output. ATOX1, antioxidant 1 copper chaperone; ATP7A, ATPase copper-transporting α; CCO, cytochrome c oxidase; CCS, copper chaperone superoxide dismutase; COX17, cytochrome c oxidase copper chaperone protein 17; SCO1, synthetic cytochrome c oxidase 1; SOD1, superoxide dismutase 1; STEAP, prostate six-transmembrane epithelial antigen; SLC31A1, solute carrier family 31 member 1; TGN, trans-Golgi network
